Pathway: protein lipoylation via endogenous pathway
Organism: Sordaria macrospora (strain ATCC MYA-333 / DSM 997 / K(L3346) / K-hell)

Class: Protein modification

Sub-pathway: protein N(6)-(lipoyl)lysine from octanoyl-[acyl-carrier-protein]
Step 2 of 2: Lipoyl synthase, mitochondrial, gene SMAC_01256, UniProt D1Z4I6, EC 2.8.1.8
  [[Fe-S] cluster scaffold protein carrying a second [4Fe-4S](2+) cluster] + N(6)-octanoyl-L-lysyl-[protein] + 2 oxidized [2Fe-2S]-[ferredoxin] + 2 S-adenosyl-L-methionine + 4 H(+) = [[Fe-S] cluster scaffold protein] + N(6)-[(R)-dihydrolipoyl]-L-lysyl-[protein] + 4 Fe(3+) + 2 hydrogen sulfide + 2 5'-deoxyadenosine + 2 L-methionine + 2 reduced [2Fe-2S]-[ferredoxin] [RHEA:16585]
  Cofactors: [4Fe-4S] cluster
  Location: Mitochondrion
  Function: Catalyzes the radical-mediated insertion of two sulfur atoms into the C-6 and C-8 positions of the octanoyl moiety bound to the lipoyl domains of lipoate-dependent enzymes, thereby converting the octanoylated domains into lipoylated derivatives.
  Evidence for the pathway: by sequence model
